MNXR189740: Mycothiol synthase

Reaction: acetyl-CoA + 1D-myo-inositol 2-(L-cysteinylamino)-2-deoxy-alpha-D-glucopyranoside = H(+) + mycothiol + CoA
Mass and charge balanced.
EC numbers: 2.3.1.189 (mycothiol synthase)

The same reaction in each source database:
- BiGG MSHS (Mycothiol synthase): Coenzyme A + Mycothiol (reduced) = Acetyl-CoA + Cys-1D-myo-inositol 2-deoxy-D-glucopyranoside
- KEGG R09622 (acetyl-CoA:desacetylmycothiol N-acetyltransferase): 1-O-[2-(L-Cysteinamido)-2-deoxy-alpha-D-glucopyranosyl]-1D-myo-inositol + Acetyl-CoA <=> Mycothiol + CoA
- MetaCyc RXN1G-4: deacetylmycothiol + acetyl-CoA => H+ + mycothiol + coenzyme A
- Rhea 26172: 1D-myo-inositol 2-(L-cysteinylamino)-2-deoxy-alpha-D-glucopyranoside + acetyl-CoA = mycothiol + CoA + H(+)
- ModelSEED rxn16464 (acetyl-CoA:desacetylmycothiol N-acetyltransferase; MshD; R09622; acetyl-CoA:desacetylmycothiol O-acetyltransferase; mycothiol synthase): Acetyl-CoA + 1-O-[2-(L-Cysteinamido)-2-deoxy-alpha-D-glucopyranosyl]-1D-myo-inositol = CoA + H+ + Mycothiol
